Type: chemical
Organism: Homo sapiens

Targets:
- [this chemical] up-regulates the activity of GNRHR by chemical activation. PMID 31160049

Regulator: leuprolide
Identifier: CHEBI:6427